Pathway: glycolysis
Organism: Saccharolobus islandicus (strain L.S.2.15 / Lassen #1) (Sulfolobus islandicus)

Class: Carbohydrate degradation

Sub-pathway: pyruvate from D-glyceraldehyde 3-phosphate
Step 1 of 5: Glyceraldehyde-3-phosphate dehydrogenase, gene gap (LS215_1689), UniProt C3MQN0, EC 1.2.1.59
  D-glyceraldehyde 3-phosphate + phosphate + NADP(+) = (2R)-3-phospho-glyceroyl phosphate + NADPH + H(+) [RHEA:10296]
  D-glyceraldehyde 3-phosphate + phosphate + NAD(+) = (2R)-3-phospho-glyceroyl phosphate + NADH + H(+) [RHEA:10300]
  Location: Cytoplasm
  Evidence for the pathway: by sequence model
Step 3 of 5: 2,3-bisphosphoglycerate-independent phosphoglycerate mutase, gene apgM (LS215_1815), UniProt C3MQZ8, EC 5.4.2.12
  (2R)-2-phosphoglycerate = (2R)-3-phosphoglycerate [RHEA:15901]
  Function: Catalyzes the interconversion of 2-phosphoglycerate and 3-phosphoglycerate.
  Evidence for the pathway: by sequence model
Step 4 of 5: Enolase, gene eno (LS215_1395), UniProt C3MPU0, EC 4.2.1.11
  (2R)-2-phosphoglycerate = phosphoenolpyruvate + H2O [RHEA:10164]
  Cofactors: Mg(2+)
  Location: Cytoplasm. Secreted. Cell surface
  Function: Catalyzes the reversible conversion of 2-phosphoglycerate (2-PG) into phosphoenolpyruvate (PEP). It is essential for the degradation of carbohydrates via glycolysis.
  Evidence for the pathway: by sequence model
